MNXR178229: RXN-11950.c

Reaction: 31-norcycloartenol (MNXM1370922) + NADP(+) (MNXM5) = 31-norcycloartenone (MNXM14804) + H(+) (MNXM1) + NADPH (MNXM738702)
Mass and charge balanced.
Compounds:
- 31-norcycloartenol (MNXM1370922; metacycM:CPD-12850), C29H48O, charge 0, SMILES CC(C)=CCC[C@@H](C)[C@H]1CC[C@@]2(C)[C@@H]3CC[C@H]4[C@H](C)[C@@H](O)CC[C@@]45C[C@@]35CC[C@]12C
- NADP(+) (MNXM5; chebi:58349), C21H25N7O17P3, charge -3, SMILES NC(=O)C1=CC=C[N+]([C@@H]2O[C@H](COP(=O)([O-])OP(=O)([O-])OC[C@H]3O[C@@H](N4C=NC5=C4N=CN=C5N)[C@H](OP(=O)([O-])[O-])[C@@H]3O)[C@@H](O)[C@H]2O)=C1
- 31-norcycloartenone (MNXM14804; metacycM:CPD-23709), C29H46O, charge 0, SMILES CC(C)=CCC[C@@H](C)[C@H]1CC[C@@]2(C)[C@@H]3CC[C@H]4[C@H](C)C(=O)CC[C@@]45C[C@@]35CC[C@]12C
- H(+) (MNXM1; mnx:PROTON), H, charge 1, SMILES [H+]
- NADPH (MNXM738702; chebi:57783), C21H26N7O17P3, charge -4, SMILES NC(=O)C1=CN([C@@H]2O[C@H](COP(=O)([O-])OP(=O)([O-])OC[C@H]3O[C@@H](N4C=NC5=C4N=CN=C5N)[C@H](OP(=O)([O-])[O-])[C@@H]3O)[C@@H](O)[C@H]2O)C=CC1
EC numbers: 1.1.1.-; 1.1.1.270 (3beta-hydroxysteroid 3-dehydrogenase)

The same reaction in each source database:
- MetaCyc RXN-21831: 31-norcycloartenol + NADP+ <= NADPH + H+ + 31-norcycloartenone
- ModelSEED rxn28204 (RXN-11950.c): NADPH + H+ + 4alpha,14alpha-dimethyl-9beta,19-cyclo-5alpha-cholest-24-en-3-one = NADP + 31-norcycloartenol
